Hydrolyzable Tannin Biosynthesis

ModelSEED biochemistry holds 29 reactions in this class.

Broader classes: Phenylpropanoid Derivative Biosynthesis; Secondary Metabolite Biosynthesis

Narrower classes: Ellagitannin Biosynthesis; Gallotannin Biosynthesis

Pathways whose reactions all fall in this class (3):
- cornusiin E biosynthesis (4 reactions)
- gallotannin biosynthesis (14 reactions)
- pentagalloylglucose biosynthesis (11 reactions)